10-hydroxydecanoic acid
Rattus norvegicus, Comparative Toxicogenomics Database, MeSH C000621793

Effects on cell and tissue processes:
- [bis(2-ethylhexyl) 2,3,4,5-tetrabromophthalate affects cellular metabolic process] which results in decreased abundance of 10-hydroxydecanoic acid, in Serum (PMID 38969211)
